IL-27 Enhances the Expression of TRAIL and TLR3 in Human Melanomas and Inhibits Their Tumor Growth in Cooperation with a TLR3 Agonist Poly(I:C) Partly in a TRAIL-Dependent Manner
IL-27 Enhances the Expression of TRAIL and TLR3 in Human Melanomas and Inhibits Their Tumor Growth in Cooperation with a TLR3 Agonist Poly(I:C) Partly in a TRAIL-Dependent Manner. Yukino Chiba, et al. PLoS One. 2013;8(10):e76159. PMC3796519, Figure 6

IL-27 induces IRF-1 expression through WSX-1/STAT1 signaling, resulting in up-regulation of TRAIL expression. IL-27 also augments TLR3 expression in IRF-1-dependent and -independent manner. Thus, due to the augmented TLR3 expression by IL-27, IL-27, and a synthetic TLR3 agonist, poly(I:C), cooperatively enhance TRAIL expression and greatly inhibit tumor growth partly in a TRAIL-dependent manner.

Text mining of the figure suggests these Homo sapiens genes: STAT3, STAT1, TLR3
